nitrate reduction V (assimilatory) (MetaCyc pathway; reactions matched in BKMS-react)

- nitrate reductase (NADH) (EC 1.7.1.1) [Arabidopsis thaliana NIA1, NIA2]; Nitrate reductase [NAD(P)H] (EC 1.7.1.2); nitrate reductase (NADPH) (EC 1.7.1.3): nitrite + NADP+ + H2O = nitrate + NADPH + H+
   note: NAD+ (ec 1.7.1.2, see R00794); natural substrates
   ids: KEGG R00796; MetaCyc NITRATE-REDUCTASE-NADPH-RXN,NITRATE-REDUCTASE-NADPORNOPH-RXN; BRENDA BR22625
- nitrite reductase [NAD(P)H] (EC 1.7.1.4) [Bacillus subtilis subsp. subtilis str. 168 nasD, nasE]; ferredoxin-nitrite reductase (EC 1.7.7.1) [Arabidopsis thaliana NIR1]; assimilatory sulfite reductase (NADPH) (EC 1.8.1.2) [Saccharomyces cerevisiae S288C MET10, MET5; Escherichia coli K-12 cysI, cysJ; Bacillus subtilis subsp. subtilis str. 168 cysI, cysJ]: NH3 + 3 NADP+ + 2 H2O = nitrite + 3 NADPH + 5 H+
   note: NADH (see R00787)   NH3 + H2O <=> NH4OH; natural substrates
   ids: KEGG R00789; MetaCyc RXN0-6377; BRENDA BR36928
- hydroxylamine reductase (NADH) (EC 1.7.1.10); nitrite reductase (NADH) (EC 1.7.1.15) [Escherichia coli K-12 nirB, nirD]; nitrite reductase [NAD(P)H] (EC 1.7.1.4) [Bacillus subtilis subsp. subtilis str. 168 nasD, nasE]: NH3 + 3 NAD+ + 2 H2O = nitrite + 3 NADH + 5 H+
   note: NADPH (see R00789)   NH3 + H2O <=> NH4OH; natural substrates
   ids: KEGG R00787; MetaCyc RXN-13854,RXN0-6377_WOP; BRENDA BR36928_WOP
Gene names in square brackets are Swiss-Prot proteins with that EC number.